Ortholog: MFS transporter, OCT family, solute carrier family 22 (organic cation transporter), member 15
KEGG ortholog K08211
Symbol: SLC22A15

[Functional classification]
- KEGG Orthology (KO) > Brite Hierarchies > Protein families: signaling and cellular processes > Transporters
- Transporters > Solute carrier family (SLC) > SLC22: Organic cation/anion/zwitterion transporter
- Transporters > Major facilitator superfamily (MFS) > Organic acid transporters > Organic cation transporter (OCT) family

[Genes in model organisms]
- Homo sapiens (human): SLC22A15
- Mus musculus (house mouse): Slc22a15
- Rattus norvegicus (rat): Slc22a15
- Danio rerio (zebrafish): slc22a15

[Cross-references]
- TC: 2.A.1.19

[References]
- Molderings GJ et al. Identification and pharmacological characterization of a specific agmatine transport system in human tumor cell lines. Ann N Y Acad Sci 1009:75-81 (2003) doi:10.1196/annals.1304.008
